Type: protein
Organism: Homo sapiens

Curated causal relations that act on it:
1. AP-2 complex (complex: AP2A2, AP2S1, AP2B1, AP2M1) up-regulates the activity of [this protein] by binding.
  Evidence (PMID 15496985; Rattus norvegicus): Some of the more minor interactors are very strongly enriched (AAK, auxilin, Dab2, eps15, epsin1 and synaptojanin170). All these enriched proteins have multiple copies of short alpha‐appendage interaction motifs
2. PAK4 (Serine/threonine-protein kinase PAK 4) up-regulates the activity of [this protein] by phosphorylation.
  Evidence (PMID 22371566; in vitro): We identified two novel Pak5 substrates, Pacsin1 and Synaptojanin1, proteins that directly interact with one another to regulate synaptic vesicle endocytosis and recycling. Pacsin1 and Synaptojanin1 were phosphorylated by Pak5 and the other group II Paks in vitro, and Pak5 phosphorylation promoted Pacsin1-Synaptojanin1 binding both in vitro and in vivo.
3. PAK5 (Serine/threonine-protein kinase PAK 5) up-regulates the activity of [this protein] by phosphorylation.
  Evidence (PMID 22371566; in vitro): We identified two novel Pak5 substrates, Pacsin1 and Synaptojanin1, proteins that directly interact with one another to regulate synaptic vesicle endocytosis and recycling. Pacsin1 and Synaptojanin1 were phosphorylated by Pak5 and the other group II Paks in vitro, and Pak5 phosphorylation promoted Pacsin1-Synaptojanin1 binding both in vitro and in vivo.
4. PAK6 (Serine/threonine-protein kinase PAK 6) up-regulates the activity of [this protein] by phosphorylation.
  Evidence (PMID 22371566; in vitro): We identified two novel Pak5 substrates, Pacsin1 and Synaptojanin1, proteins that directly interact with one another to regulate synaptic vesicle endocytosis and recycling. Pacsin1 and Synaptojanin1 were phosphorylated by Pak5 and the other group II Paks in vitro, and Pak5 phosphorylation promoted Pacsin1-Synaptojanin1 binding both in vitro and in vivo.
5. CDK5 (Cyclin-dependent kinase 5) down-regulates the activity of [this protein] by phosphorylation at Ser1147 (S-->A).
  Evidence (PMID 14704270; Homo sapiens): Cdk5 phosphorylation inhibited the inositol 5-phosphatase activity of synaptojanin 1, whereas dephosphorylation by calcineurin stimulated such activity. The activity of synaptojanin 1 was also stimulated by its interaction with endophilin 1, its major binding partner at the synapse. Notably, Cdk5 phosphorylated serine 1144, which is adjacent to the endophilin binding site.
6. EPHB2 (Ephrin type-B receptor 2) down-regulates [this protein] by phosphorylation.
  Evidence (PMID 15821731; Homo sapiens, neuron): Ephb2 causes tyrosine phosphorylation in the proline-rich domain of synaptojanin 1, and inhibits both the interaction with endophilin and the 5'-phosphatase activity of synaptojanin 1

Regulated entity: SYNJ1
Identifier: O43426
Protein name: Polyphosphatidylinositol phosphatase SYNJ1